EC 3.2.1.194: ginsenosidase type IV (BRENDA)
Synonyms: alpha-L-rhamnosidase, beta-glucosidase, beta-glycosidase, beta-xylosidase, BglG167b, bgp1, bgp1C, ginsenosidase type IV, ginsenosidase type IV-i-1, ginsenosidase type IV-i-2, ginsenosidase type IV-i-3, ginsenosidase type IV-ii, ginsenoside-transforming beta-glucosidase, More
BRENDA pathways: ginsenoside metabolism
MetaCyc pathways: ginsenoside degradation II

Wang, D.M.; Yu, H.S.; Song, J.G.; Xu, Y.F.; Liu, C.Y.; Jin, F.X. A novel ginsenosidase from an Aspergillus strain hydrolyzing 6-O-multi-glycosides of protopanaxatriol-type ginsenosides, named ginsenosidase type IV (2011), J. Microbiol. Biotechnol., 21, 1057-1063.
Organisms: Aspergillus sp., Aspergillus sp. 39g
Substrates and products: ginsenoside R1 + H2O -> ginsenoside Rg1 + D-xylose (the enzyme hydrolyzes the 6-O-D-(1->2)-xyloside) [Aspergillus sp., Aspergillus sp. 39g]; ginsenoside Re + H2O -> ginsenoside Rg1 + L-rhamnose (the enzyme hydrolyzes the 6-O-alpha-L-(1->2)-rhamnoside) [Aspergillus sp., Aspergillus sp. 39g]; ginsenoside Rf + H2O -> ginsenoside Rh1 + D-glucose (the enzyme hydrolyzes 6-O-beta-D-(1->2)-glucoside) [Aspergillus sp., Aspergillus sp. 39g]; ginsenoside Rg1 + H2O -> ginsenoside F1 + D-glucose (the enzyme weakly hydrolyzes 6-O-beta-D-glucoside) [Aspergillus sp., Aspergillus sp. 39g]; ginsenoside Rg2 + H2O -> ginsenoside Rh1 + L-rhamnose (the enzyme hydrolyzes 6-O-alpha-L-(1->2)-rhamnoside) [Aspergillus sp.]; ginsenoside Rh1 + H2O -> protopanaxatriol + D-glucose (the enzyme weakly hydrolyzes 6-O-beta-D-glucoside) [Aspergillus sp.]; ginsenosidase type IV can not hydrolyze the 3-O- or 20-O-glycosides of protopanaxadiol type ginsenosides (PPD), such as Rb1, Rb2, Rb3, Rc, and Rd [Aspergillus sp., Aspergillus sp. 39g]
Metals and ions: Mg2+ (50-100 mM, slightly improves activity) [Aspergillus sp.]
Inhibitors (-): Cu2+ [Aspergillus sp.]; Fe2+ [Aspergillus sp.]
Specific activity: 1.68 µmol/min/mg (pH 6.0, 40°C) [Aspergillus sp.]
Subunits: x * 56000, SDS-PAGE [Aspergillus sp.]
Molecular weight: 56000 Da (x * 56000, SDS-PAGE) [Aspergillus sp.]
pH optimum: 6 [Aspergillus sp.]
pH range: 3-8 (pH 3.0: about 70% of maximal activity, pH 8.0: about 80% of maximal activity) [Aspergillus sp.]
Temperature optimum: 40 °C [Aspergillus sp.]
Temperature range: 20-60 °C (20°C: about 70% of maximal activity, 60°C: about 80% of maximal activity) [Aspergillus sp.]

Wang, D.M.; Yu, H.S.; Song, J.G.; Xu, Y.F.; Jin, F.X. Enzyme kinetics of ginsenosidase type IV hydrolyzing 6-O-multi-glycosides of protopanaxatriol type ginsenosides (2012), Proc. Biochem., 47, 133-138.
Organisms: Aspergillus sp., Aspergillus sp. 39g
Reaction and mechanism: a protopanaxatriol-type ginsenoside with two glycosyl residues at position 6 + 2 H2O = a protopanaxatriol-type ginsenoside with no glycosidic modification at position 6 + D-glucopyranose + a monosaccharide (overall reaction) [Aspergillus sp.]
Substrates and products: ginsenoside R1 + H2O -> ginsenoside Rg1 + D-xylose (the enzyme hydrolyzes the 6-O-L-D-(1->2)-xyloside) [Aspergillus sp., Aspergillus sp. 39g]; ginsenoside Re + H2O -> ginsenoside Rg1 + L-rhamnose (the enzyme hydrolyzes the 6-O-alpha-L-(1->2)-rhamnoside) [Aspergillus sp., Aspergillus sp. 39g]; ginsenoside Rf + H2O -> ginsenoside Rh1 + D-glucose (the enzyme hydrolyzes 6-O-beta-D-(1->2)-glucoside) [Aspergillus sp., Aspergillus sp. 39g]; ginsenoside Rg1 + H2O -> ginsenoside F1 + D-glucose (the enzyme weakly hydrolyzes 6-O-beta-D-glucoside) [Aspergillus sp., Aspergillus sp. 39g]; ginsenoside Rg2 + H2O -> ginsenoside Rh1 + L-rhamnose (the enzyme hydrolyzes 6-O-alpha-L-(1->2)-rhamnoside) [Aspergillus sp.]; ginsenoside Rh1 + H2O -> protopanaxatriol + D-glucose (the enzyme weakly hydrolyzes 6-O-beta-D-glucoside) [Aspergillus sp.]; the ginsenosidase type IV can hydrolyze 6-O-multiglycosides including rhamnoside, xyloside and glucoside of protopanaxatriol (PPT) type ginsenosides, but cannot hydrolyze the glycosides of protopanaxadiol (PPD) type ginsenoside [Aspergillus sp., Aspergillus sp. 39g]
KM: 5.74 mM for ginsenoside Rg2 (pH 6, 40°C) [Aspergillus sp.]; 7.06 mM for ginsenoside R1 (pH 6, 40°C) [Aspergillus sp.]; 7.63 mM for ginsenoside Rg1 (pH 6, 40°C) [Aspergillus sp.]; 9.43 mM for ginsenoside Rf (pH 6, 40°C) [Aspergillus sp.]; 22.2 mM for ginsenoside Re (pH 6, 40°C) [Aspergillus sp.]
Specific activity: 1.7 µmol/min/mg (pH 6, 40°C) [Aspergillus sp.]
Subunits: x * 56000, SDS-PAGE [Aspergillus sp.]
Molecular weight: 56000 Da (x * 56000, SDS-PAGE) [Aspergillus sp.]
pH optimum: 6 (assay at) [Aspergillus sp.]
Temperature optimum: 40 °C (assay at) [Aspergillus sp.]

Shin, K.C.; Hong, S.H.; Seo, M.J.; Oh, D.K. An amino acid at position 512 in beta-glucosidase from Clavibacter michiganensis determines the regioselectivity for hydrolyzing gypenoside XVII (2015), Appl. Microbiol. Biotechnol., 99, 7987-7996 .
Organisms: Clavibacter michiganensis, Clavibacter michiganensis DSM 46364
Natural substrates and products: ginsenoside Rf + H2O -> ginsenoside Rh1 + D-glucose [Clavibacter michiganensis, Clavibacter michiganensis DSM 46364]; ginsenoside Rg1 + H2O -> ginsenoside F1 + D-glucose [Clavibacter michiganensis]; ginsenoside Rh1 + H2O -> protopanaxatriol aglycone + D-glucose [Clavibacter michiganensis]; the specific activity of beta-glucosidase from Clavibacter michiganensis for the PPD-type ginsenosides as substrates followed the order Rb2 > Rd > Rc > Rg3 > Rb1 > compound O (C-O) > compound Mc1 (C-Mc1) > GypXVII > F2 > Rh2 > gypenside LXXV (GypLXXV) and the products of which are C-O, F2, C-Mc1, Rh2, GypXVII, compound Y (C-Y), compound Mc (C-Mc), GypLXXV, compound K (C-K), APPD, and C-K, respectively. The specific activity of beta-glucosidase from Clavibacter michiganensis for the PPT-type ginsenosides as substrates followed the order Rf > Rh1 > Rg1 and the products of which are Rh1, APPT, and F1, respectively [Clavibacter michiganensis, Clavibacter michiganensis DSM 46364]
Substrates and products: recombinant beta-glucosidase from Clavibacter michiganensis specifically hydrolyzes the outer and inner glucose linked to the C-3 position in protopanaxadiol (PPD)-type ginsenosides (EC 3.2.1.191) and the C-6 position in protopanaxatriol (PPT)-type ginsenosides (EC 3.2.1.194) except for the hydrolysis of gypenoside LXXV (GypLXXV). The enzyme converts gypenoside XVII (GypXVII) to GypLXXV by hydrolyzing the inner glucose linked to the C-3 position [Clavibacter michiganensis, Clavibacter michiganensis DSM 46364]
Function: the amino acid at position 512 in beta-glucosidase from Clavibacter michiganensis determines the regioselectivity for hydrolyzing gypenoside XVII, obtained from the GypXVII-docked homology models of beta-glucosidase. Homology modeling of Clavibacter michiganensis beta-glucosidase based on the crystal structure of beta-D-glucan exohydrolase from Hordeum vulgare (PDB ID 1EX1) as a template [Clavibacter michiganensis]
pH optimum: 7.5 [Clavibacter michiganensis]
Temperature optimum: 35 °C [Clavibacter michiganensis]
Cloning: recombinant expression of wild-type and mutant enzymes in Escherichia coli strain ER2566 [Clavibacter michiganensis]
Names used: cf. EC 3.2.1.191 [Clavibacter michiganensis]

Huq, M.; Siraj, F.; Kim, Y.; Yang, D. Enzymatic transformation of ginseng leaf saponin by recombinant beta-glucosidase (bgp1) and its efficacy in an adipocyte cell line (2016), Biotechnol. Appl. Biochem., 63, 532-538 .
Organisms: Microbacterium esteraromaticum
Protein: A0A142G555
Natural substrates and products: ginsenoside F1 + H2O -> protopanaxatriol + D-glucose; ginsenoside Rb1 + H2O -> ginsenoside Rg3 + 2 D-glucose (cf. EC 3.2.1.192); ginsenoside Rd + H2O -> ginsenoside Rg3 + D-glucose (cf. EC 3.2.1.192); ginsenoside Re + H2O -> ginsenoside Rg2 + L-rhamnose; ginsenoside Rg1 + H2O -> ginsenoside Rh1 + D-glucose
Substrates and products: ginsenoside Rb1 + H2O -> ginsenoside Rg3 + 2 D-glucose (reaction of EC 3.2.1.192); ginsenoside Rd + H2O -> ginsenoside Rg3 + D-glucose (reaction of EC 3.2.1.192); the recombinant beta-glucosidase enzyme (bgp1) hydrolyzes all glucose moieties attached to the C-20 position of the ginsenosides Rg1, Re, Rb1, Rd, and F1. The products include pharmacologically active minor ginsenosides Rh1, Rg2, Rg3, F1, and protopanaxatriol. TLC and HPLC analysis of ginsenoside transformation by enzyme bgp1, overview
pH optimum: 7 (assay at)
Temperature optimum: 37 °C (assay at)
Cloning: recombinant enzyme expression in Escherichia coli strain BL21(DE3)
Names used: bgp1; bgp1C (UniProt); bgp1C (UniProt, gene name); see also EC 3.2.1.192

Shin, K.; Oh, D. Classification of glycosidases that hydrolyze the specific positions and types of sugar moieties in ginsenosides (2016), Crit. Rev. Biotechnol., 36, 1036-1049 .
Organisms: Absidia sp. (in: Fungi), Aspergillus niger, Aspergillus sp., Fusarium subglutinans, Penicillium decumbens, Penicillium sclerotiorum, Pyrococcus furiosus, Sanguibacter keddieii, Thermoanaerobacterium thermosaccharolyticum
Natural substrates and products: ginsenoside R1 + H2O -> ginsenoside F1 + D-glucose + L-rhamnose [Aspergillus sp.]; ginsenoside Re + H2O -> ginsenoside Rg1 + L-rhamnose [Pyrococcus furiosus]; ginsenoside Re + H2O -> ginsenoside F1 + D-glucose + L-rhamnose [Aspergillus sp., Penicillium decumbens]; ginsenoside Rf + H2O -> ginsenoside Rh1 + D-glucose [Aspergillus niger, Pyrococcus furiosus]; ginsenoside Rf + H2O -> protopanaxatriol + 2 D-glucose [Aspergillus sp., Penicillium decumbens]; ginsenoside Rg1 + H2O -> ginsenoside F1 + D-glucose [Penicillium decumbens, Fusarium subglutinans, Penicillium sclerotiorum, Sanguibacter keddieii]; ginsenoside Rg2 + 2 H2O -> protopanaxatriol + D-glucose + L-rhamnose [Penicillium decumbens]; ginsenoside Rg2 + H2O -> ginsenoside Rh1 + L-rhamnose [Pyrococcus furiosus, Thermoanaerobacterium thermosaccharolyticum, Absidia sp. (in: Fungi)]; ginsenoside Rg2 + H2O -> protopanaxatriol + D-glucose + L-rhamnose [Aspergillus sp.]; ginsenoside Rh1 + H2O -> protopanaxatriol + D-glucose [Penicillium decumbens]; ginsenosidase type IV hydrolyzes the sugars linked to C-6 in the PPT-type ginsenosides. Ginsenosidase type IV enzymes are subdivided into types IV-i-1, IV-i-2, IV-i-3, and IV-ii. Ginsenosidase type IV-i-1 enzymes convert ginsenoside Rf to Rh1 by the hydrolysis of only the outer glucose linked to C-20 and not the inner glucose linked to C-6 in the PPT-type ginsenosides with the hydrolysis pattern of E-1 [Pyrococcus furiosus]; ginsenosidase type IV hydrolyzes the sugars linked to C-6 in the PPT-type ginsenosides. Ginsenosidase type IV enzymes are subdivided into types IV-i-1, IV-i-2, IV-i-3, and IV-ii. Ginsenosidase type IV-i-1 enzymes convert ginsenoside Rf to Rh1 by the hydrolysis of only the outer glucose linked to C-20 and not the inner glucose linked to C-6 in the PPT-type ginsenosides with the hydrolysis pattern of E-1. This conversion has been conducted by beta-glycosidase from Aspergillus niger [Aspergillus niger]; ginsenosidase type IV hydrolyzes the sugars linked to C-6 in the PPT-type ginsenosides. Ginsenosidase type IV enzymes are subdivided into types IV-i-1, IV-i-2, IV-i-3, and IV-ii. Ginsenosidase type IV-i-2 enzymes convert ginsenosides Re and Rg2 to ginsenosides Rg1 and Rh1, respectively, by hydrolyzing only the outer rhamnose linked to C-6 in the PPT-type ginsenosides with the hydrolysis pattern of E-2 [Absidia sp. (in: Fungi)]; ginsenosidase type IV hydrolyzes the sugars linked to C-6 in the PPT-type ginsenosides. Ginsenosidase type IV enzymes are subdivided into types IV-i-1, IV-i-2, IV-i-3, and IV-ii. Ginsenosidase type IV-i-2 enzymes convert ginsenosides Re and Rg2 to ginsenosides Rg1 and Rh1, respectively, by hydrolyzing only the outer rhamnose linked to C-6 in the PPT-type ginsenosides with the hydrolysis pattern of E-2. This conversion was performed using b-glycosidase from Pyrococcus furiosus [Pyrococcus furiosus]; ginsenosidase type IV hydrolyzes the sugars linked to C-6 in the PPT-type ginsenosides. Ginsenosidase type IV enzymes are subdivided into types IV-i-1, IV-i-2, IV-i-3, and IV-ii. Ginsenosidase type IV-i-3 enzymes convert notoginsenosides R1 and R2 to ginsenosides Rg1 and Rh1, respectively, with the hydrolysis pattern of E-3 through the hydrolysis of the outer xylose linked to C-6 without further hydrolysis in the PPT-type ginsenosides [Pyrococcus furiosus, Thermoanaerobacterium thermosaccharolyticum, Penicillium decumbens, Fusarium subglutinans, Penicillium sclerotiorum, Sanguibacter keddieii]; ginsenosidase type IV hydrolyzes the sugars linked to C-6 in the PPT-type ginsenosides. Ginsenosidase type IV enzymes are subdivided into types IV-i-1, IV-i-2, IV-i-3, and IV-ii. Ginsenosidase type IV-ii enzymes convert ginsenosides Rg1 and Rh1, containing only the inner glucose without the outer sugar at C-6, are converted to ginsenosides F1 and aglycone protopanaxatriol (APPT), respectively, by hydrolyzing the inner glucose linked to C-6 but not the glucose linked to C-20 in the PPT-type ginsenosides with the hydrolysis pattern of F. Ginsenosidase type IV-ii enzymes also hydrolyze the outer glucose of ginsenoside Rf, which has the outer and inner glucose at C-6 with the hydrolysis pattern of E-1; the outer rhamnose of ginsenosides Re and Rg2, which have the outer rhamnose and inner glucose at C-6 with the hydrolysis attern of E-2, and the outer xylose of notoginsenosides R1 and R2, which contain the outer xylose and inner glucose at C-6 with the hydrolysis pattern of E-3 [Aspergillus sp.]
Natural substrates and products: notoginsenoside R1 + H2O -> ginsenoside Rg1 + D-xylose [Pyrococcus furiosus, Thermoanaerobacterium thermosaccharolyticum]
Substrates and products: ginsenosidase type IV hydrolyzes the sugars linked to C-6 in the PPT-type ginsenosides. Ginsenosidase type IV enzymes are subdivided into types IV-i-1, IV-i-2, IV-i-3, and IV-ii. Ginsenosidase type IV-i-1 enzymes convert ginsenoside Rf to Rh1 by the hydrolysis of only the outer glucose linked to C-20 and not the inner glucose linked to C-6 in the PPT-type ginsenosides with the hydrolysis pattern of E-1. This conversion has been conducted by beta-glycosidase from Pyrococcus furiosus [Pyrococcus furiosus]; ginsenosidase type IV hydrolyzes the sugars linked to C-6 in the PPT-type ginsenosides. Ginsenosidase type IV enzymes are subdivided into types IV-i-1, IV-i-2, IV-i-3, and IV-ii. Ginsenosidase type IV-i-2 enzymes convert ginsenosides Re and Rg2 to ginsenosides Rg1 and Rh1, respectively, by hydrolyzing only the outer rhamnose linked to C-6 in the PPT-type ginsenosides with the hydrolysis pattern of E-2. This conversion is performed using beta-glycosidase from Pyrococcus furiosus [Pyrococcus furiosus]; ginsenosidase type IV hydrolyzes the sugars linked to C-6 in the PPT-type ginsenosides. Ginsenosidase type IV enzymes are subdivided into types IV-i-1, IV-i-2, IV-i-3, and IV-ii. Ginsenosidase type IV-i-3 enzymes convert notoginsenosides R1 and R2 to ginsenosides Rg1 and Rh1, respectively, with the hydrolysis pattern of E-3 through the hydrolysis of the outer xylose linked to C-6 without further hydrolysis in the PPT-type ginsenosides. beta-Gglycosidase from Pyrococcus furiosus shows broad substrate specificity that hydrolyzes the outer residue glucose and rhamnose and xylose at C-6 [Pyrococcus furiosus]; ginsenosidase type IV hydrolyzes the sugars linked to C-6 in the PPT-type ginsenosides. Ginsenosidase type IV enzymes are subdivided into types IV-i-1, IV-i-2, IV-i-3, and IV-ii. Ginsenosidase type IV-i-3 enzymes convert notoginsenosides R1 and R2 to ginsenosides Rg1 and Rh1, respectively, with the hydrolysis pattern of E-3 through the hydrolysis of the outer xylose linked to C-6 without further hydrolysis in the PPT-type ginsenosides. beta-Xylosidase from Thermoanaerobacterium thermosaccharolyticum converts notoginsenosides R1 and R2 to ginsenosides Rg1 and Rh1 by selectively hydrolyzing only the outer xylose at C-6 [Thermoanaerobacterium thermosaccharolyticum]
Specific activity: 1 µmol/min/mg (pH 5.0, 40°C) [Absidia sp. (in: Fungi)]; 2 µmol/min/mg (pH 5.5, 95°C) [Pyrococcus furiosus]; 2 µmol/min/mg (substrate ginsenoside Rf, pH 6.0, 40°C) [Aspergillus sp.]; 4 µmol/min/mg (substrate ginsenoside Rf, pH 7.5, 37°C) [Aspergillus niger]; 4.5 µmol/min/mg (pH 6.5, 60°C) [Thermoanaerobacterium thermosaccharolyticum]; 136 µmol/min/mg (pH 6.0, 50°C) [Fusarium subglutinans, Penicillium sclerotiorum]; 912 µmol/min/mg (pH 6.0, 40°C) [Pyrococcus furiosus]
Function: evolution (the enzyme belongs to the glycosyl hydrolase family 1, GH1) [Pyrococcus furiosus]; evolution (the enzyme belongs to the glycosyl hydrolase family 39, GH39) [Thermoanaerobacterium thermosaccharolyticum]; evolution (the enzyme belongs to the glycosyl hydrolase family 3, GH3) [Aspergillus niger, Aspergillus sp., Sanguibacter keddieii]; evolution (the enzyme belongs to the glycosyl hydrolase family 78, GH78) [Absidia sp. (in: Fungi)]; physiological function (ginsenosidase type IV hydrolyzes the sugars linked to C-6 in the PPT-type ginsenosides. Ginsenosidase type IV enzymes are subdivided into types IV-i-1, IV-i-2, IV-i-3, and IV-ii. Ginsenosidase type IV-i-1 enzymes convert ginsenoside Rf to Rh1 by the hydrolysis of only the outer glucose linked to C-20 and not the inner glucose linked to C-6 in the PPT-type ginsenosides with the hydrolysis pattern of E-1) [Aspergillus niger, Pyrococcus furiosus]; physiological function (ginsenosidase type IV hydrolyzes the sugars linked to C-6 in the PPT-type ginsenosides. Ginsenosidase type IV enzymes are subdivided into types IV-i-1, IV-i-2, IV-i-3, and IV-ii. Ginsenosidase type IV-i-2 enzymes convert ginsenosides Re and Rg2 to ginsenosides Rg1 and Rh1, respectively, by hydrolyzing only the outer rhamnose linked to C-6 in the PPT-type ginsenosides with the hydrolysis pattern of E-2) [Pyrococcus furiosus, Absidia sp. (in: Fungi)]; physiological function (ginsenosidase type IV hydrolyzes the sugars linked to C-6 in the PPT-type ginsenosides. Ginsenosidase type IV enzymes are subdivided into types IV-i-1, IV-i-2, IV-i-3, and IV-ii. Ginsenosidase type IV-i-3 enzymes convert notoginsenosides R1 and R2 to ginsenosides Rg1 and Rh1, respectively, with the hydrolysis pattern of E-3 through the hydrolysis of the outer xylose linked to C-6 without further hydrolysis in the PPT-type ginsenosides) [Pyrococcus furiosus, Thermoanaerobacterium thermosaccharolyticum, Penicillium decumbens, Fusarium subglutinans, Penicillium sclerotiorum, Sanguibacter keddieii]; physiological function (ginsenosidase type IV hydrolyzes the sugars linked to C-6 in the PPT-type ginsenosides. Ginsenosidase type IV enzymes are subdivided into types IV-i-1, IV-i-2, IV-i-3, and IV-ii. Ginsenosidase type IV-ii enzymes convert ginsenosides Rg1 and Rh1, containing only the inner glucose without the outer sugar at C-6, are converted to ginsenosides F1 and aglycone protopanaxatriol (APPT), respectively, by hydrolyzing the inner glucose linked to C-6 but not the glucose linked to C-20 in the PPT-type ginsenosides with the hydrolysis pattern of F. Ginsenosidase type IV-ii enzymes also hydrolyze the outer glucose of ginsenoside Rf, which has the outer and inner glucose at C-6 with the hydrolysis pattern of E-1; the outer rhamnose of ginsenosides Re and Rg2, which have the outer rhamnose and inner glucose at C-6 with the hydrolysis attern of E-2, and the outer xylose of notoginsenosides R1 and R2, which contain the outer xylose and inner glucose at C-6 with the hydrolysis pattern of E-3) [Aspergillus sp.]
Subunits: x * 40000 [Penicillium sclerotiorum]; x * 56000 [Aspergillus sp.]; x * 53000 [Absidia sp. (in: Fungi)]; x * 59000 [Thermoanaerobacterium thermosaccharolyticum]; x * 54000 [Pyrococcus furiosus]; x * 67000 [Sanguibacter keddieii]; x * 85000 [Fusarium subglutinans]; x * 93000 [Aspergillus niger]
pH optimum: 4.5 [Penicillium sclerotiorum]; 5 [Absidia sp. (in: Fungi)]; 5.5 [Pyrococcus furiosus]; 6 [Aspergillus sp., Fusarium subglutinans]; 6.5 [Thermoanaerobacterium thermosaccharolyticum]; 7.5 [Aspergillus niger]; 8 [Sanguibacter keddieii]
Temperature optimum: 25 °C [Sanguibacter keddieii]; 37 °C [Aspergillus niger]; 40 °C [Aspergillus sp., Absidia sp. (in: Fungi)]; 50 °C [Fusarium subglutinans]; 60 °C [Thermoanaerobacterium thermosaccharolyticum]; 65 °C [Penicillium sclerotiorum]; 95 °C [Pyrococcus furiosus]
Names used: alpha-L-rhamnosidase [Absidia sp. (in: Fungi)]; beta-glucosidase [Pyrococcus furiosus, Fusarium subglutinans, Penicillium sclerotiorum, Sanguibacter keddieii]; beta-glycosidase [Aspergillus niger]; beta-xylosidase [Thermoanaerobacterium thermosaccharolyticum]; ginsenosidase type IV [Aspergillus sp.]; ginsenosidase type IV-i-1 [Aspergillus niger, Pyrococcus furiosus]; ginsenosidase type IV-i-2 [Pyrococcus furiosus, Absidia sp. (in: Fungi)]; ginsenosidase type IV-i-3 [Pyrococcus furiosus, Thermoanaerobacterium thermosaccharolyticum]; ginsenosidase type IV-ii [Aspergillus sp., Penicillium decumbens, Fusarium subglutinans, Penicillium sclerotiorum, Sanguibacter keddieii]

Shin, K.; Lee, H.; Oh, D. Substrate specificity of beta-glucosidase from Gordonia terrae for ginsenosides and its application in the production of ginsenosides Rg3, Rg2, and Rh1 from ginseng root extract (2015), J. Biosci. Bioeng., 119, 497-504 .
Organisms: Gordonia terrae, Gordonia terrae DSM 43249, Gordonia terrae NBRC 100016
Natural substrates and products: ginsenoside F1 + H2O -> protopanaxatriol + D-glucose [Gordonia terrae, Gordonia terrae DSM 43249, Gordonia terrae NBRC 100016]; ginsenoside Re + H2O -> ginsenoside Rg2 + L-rhamnose [Gordonia terrae, Gordonia terrae DSM 43249, Gordonia terrae NBRC 100016]; ginsenoside Rg1 + H2O -> ginsenoside Rh1 + D-glucose [Gordonia terrae, Gordonia terrae DSM 43249, Gordonia terrae NBRC 100016]; notoginsenoside R1 + H2O -> notoginsenoside R2 + D-glucose [Gordonia terrae, Gordonia terrae DSM 43249, Gordonia terrae NBRC 100016]
Substrates and products: 2-nitrophenyl-beta-D-glucopyranoside + H2O -> 2-nitrophenol + beta-D-glucopyranose [Gordonia terrae]; 4-nitrophenyl-beta-D-glucopyranoside + H2O -> 4-nitrophenol + beta-D-glucopyranose [Gordonia terrae]; substrate specificity of beta-glucosidase from Gordonia terrae for ginsenosides, overview. The purified recombinant enzyme specifically hydrolyzes the glucopyranosides at the C-20 position in protopanaxadiol (PPD)-type ginsenosides and hydrolyzes the glucopyranoside at the C-6 or C-20 position in protopanaxatriol (PPT)-type ginsenosides. The enzyme is a beta-glucosidase with xylopyranoside-hydrolyzing activity that is active with 4-nitrophenyl-beta-D-xylopyranoside and 2-nitrophenyl-beta-D-xylopyranoside. The specific activity for PPD-type ginsenosides as substrates is in the order gypenoside XVII > gypenoside LXXV > Rb1 > F2 > compound K > Rd, and the products are F2, compound K, Rd, Rh2, APPD, and Rg3, respectively. The specific activity for PPT-type ginsenosides as substrates follows the order F1 > Re > Rg1 > notoginsenoside R1 > Rh1 and the products of which are APPT, Rg2, Rh1, notoginsenoside R2, and APPT, respectively. No activity with ginsenosides Rb2, Rc, Compound Mc, Compound Mc-1, Compound O, and Compound Y, as well as with notoginsenoside R2 and ginsenoside Rg2. No activity is found for 4-nitrophenyl-alpha-D-glucopyranoside, 4-nitrophenyl-beta-D-galactopyranoside, 4-nitrophenyl-alpha-D-galactopyranoside, 4-nitrophenyl-alpha-L-arabinofuranose, 4-nitrophenyl-alpha-L-arabinopyranose, or 4-nitrophenyl-alpha-L-rhamnopyranoside [Gordonia terrae, Gordonia terrae DSM 43249, Gordonia terrae NBRC 100016]
KM: Michaelis-Menten kinetics [Gordonia terrae]; 6.61 mM for ginsenoside Rg1 (recombinant enzyme, pH 6.5, 30°C) [Gordonia terrae]; 6.74 mM for ginsenoside Re (recombinant enzyme, pH 6.5, 30°C) [Gordonia terrae]; 14.66 mM for 4-nitrophenyl-beta-D-glucopyranoside (recombinant enzyme, pH 6.5, 30°C) [Gordonia terrae]
kcat: 5.75 s-1 for ginsenoside Rg1 (recombinant enzyme, pH 6.5, 30°C) [Gordonia terrae]; 7.3 s-1 for ginsenoside Re (recombinant enzyme, pH 6.5, 30°C) [Gordonia terrae]; 6292 s-1 for 4-nitrophenyl-beta-D-glucopyranoside (recombinant enzyme, pH 6.5, 30°C) [Gordonia terrae]
kcat/KM: 0.87 mM-1 s-1 for ginsenoside Rg1 (recombinant enzyme, pH 6.5, 30°C) [Gordonia terrae]; 1.08 mM-1 s-1 for ginsenoside Re (recombinant enzyme, pH 6.5, 30°C) [Gordonia terrae]; 1057.7 mM-1 s-1 for 4-nitrophenyl-beta-D-glucopyranoside (recombinant enzyme, pH 6.5, 30°C) [Gordonia terrae]
Specific activity: effectivity of ginsenoside production, overview [Gordonia terrae]; 1 µmol/min/mg (purified recombinant enzyme, substrate ginsenoside Rh1, pH 6.5, 30°C) [Gordonia terrae]; 11 µmol/min/mg (purified recombinant enzyme, substrate notoginsenoside R1, pH 6.5, 30°C) [Gordonia terrae]; 11.5 µmol/min/mg (purified recombinant enzyme, substrate ginsenoside Rg1, pH 6.5, 30°C) [Gordonia terrae]; 15.9 µmol/min/mg (purified recombinant enzyme, substrate ginsenoside Re, pH 6.5, 30°C) [Gordonia terrae]; 132 µmol/min/mg (purified recombinant enzyme, substrate ginsenoside F1, pH 6.5, 30°C) [Gordonia terrae]
Molecular weight: 156000 Da (recombinant His-tagged enzyme, gel filtration) [Gordonia terrae]
pH optimum: 6.5 (recombinant enzyme) [Gordonia terrae]
Temperature optimum: 30 °C (recombinant enzyme) [Gordonia terrae]
Temperature range: 15-50 °C (activity range, inactive above 50°C, recombinant enzyme) [Gordonia terrae]
Cloning: recombinant expression of His-tagged enzyme in Escherichia coli strain BL21(DE3) [Gordonia terrae]
Purification: recombinant His-tagged enzyme from Escherichia coli strain BL21(DE3) by nickel affinity chromatography [Gordonia terrae]
Names used: see also EC 3.2.1.192 and EC 3.2.1.191 [Gordonia terrae]

Cui, C.; Kim, D.; Jung, S.; Kim, S.; Im, W. Enhanced production of gypenoside LXXV using a novel ginsenoside-transforming beta-glucosidase from ginseng-cultivating soil bacteria and its anti-cancer property (2017), Molecules, 22, 844-858 .
Organisms: Microbacterium sp. Gsoil167
Protein: L0EKQ7 (from ginseng-cultivating soil)
Natural substrates and products: ginsenoside Re + H2O -> ginsenoside Rg1 + L-rhamnose; ginsenoside Rg1 + H2O -> ginsenoside F1 + D-glucose
Substrates and products: enzyme can hydrolyze various ginsenosides, i.e. Rb1, Rb2, Rc, Rd, Rg3(S), F2, Re, Rg1, GypXVII, through various cleavage pathways, substrate specificity, overview. BglG167b cannot hydrolyze the attached sugars at C-6, but glucose moieties at C-3
Metals and ions: the enzyme activity is not affected by Na+, K+, Mg2+, and Mn2+
Inhibitors (-): Ca2+; Co2+; Cu2+; EDTA; SDS
Function: evolution (the enzyme shows homology with glycosyl hydrolases from family 3, GH3); metabolism (transformation pathways of ginsenosides by enzyme BglG167b, overview); enhanced production of gypenoside LXXV using a ginsenoside-transforming beta-glucosidase from ginseng-cultivating soil bacteria and its anti-cancer property. Anti-cancer effects of GypLXXV, Rg3(S), GypXVII and Rb1 on cell viability of HeLa cells, B16 cells, and MDA-MB23 cells
Subunits: x * 90300, about, sequence calculation, x * 116000, about, recombinant GST-tagged enzyme BglG167b, sequence calculation
pH optimum: 7 (recombinant enzyme)
pH range: 5.5-9 (over 50% of maximal activity within this range, recombinant enzyme)
Temperature optimum: 45 °C (recombinant enzyme)
Temperature range: 30-45 °C (at 30°C and 37°C, the recombinant enzyme has 75.0% and 89.8% of the maximal activity at 45°C)
pI: 4.56 (sequence calculation)
pH stability: 5 (purified recombinant enzyme, 1.2% activity remaining); 6-9 (purified recombinant enzyme, over 80% activity remaining); 8.5-9 (purified recombinant enzyme, completely stable at); 10 (purified recombinant enzyme, 40% activity remaining)
Thermal stability: 5-30 °C (purified recombinant enzyme, 2 h, over 90% activity remaining); 40 °C (purified recombinant enzyme, 2 h, over 80% activity remaining); 45 °C (purified recombinant enzyme, 2 h, no activity remaining, inactivation above 45°C)
Cloning: BglG167b cloning and overexpression in Escherichia coli as GST-tagged enzyme, phylogenetic analysis of BglG167b
Purification: recombinant GST-tagged enzyme from Escherichia coli by glutathione affinity chromatography
Application: synthesis (the enzyme is applied for the production of gypenoside LXXV from gypenoside XVII at the gram-scale. The pure GypLXXV can be used for the study of anti-cancer effects against three kinds of cancer cells in vitro)
Names used: BglG167b; ginsenoside-transforming beta-glucosidase; cf. EC 3.2.1.194